MNXR169670: reaction in the MetaNetX namespace

Reaction: (9Z)-octadecenoate (MNXM1364393) + L-glutamine (MNXM37) = N-(9Z-octadecenoyl)-L-glutamine (MNXM63920) + H2O (WATER)
Mass and charge balanced.
Compounds:
- (9Z)-octadecenoate (MNXM1364393; chebi:30823), C18H33O2, charge -1, SMILES CCCCCCCC/C=C\CCCCCCCC(=O)[O-]
- L-glutamine (MNXM37; chebi:58359), C5H10N2O3, charge 0, SMILES NC(=O)CC[C@H]([NH3+])C(=O)[O-]
- N-(9Z-octadecenoyl)-L-glutamine (MNXM63920; chebi:134033), C23H41N2O4, charge -1, SMILES CCCCCCCC/C=C\CCCCCCCC(=O)N[C@@H](CCC(N)=O)C(=O)[O-]
- H2O (WATER; mnx:WATER), H2O, charge 0, SMILES [H]O[H]

The same reaction in each source database:
- Rhea 51356: N-(9Z-octadecenoyl)-L-glutamine + H2O = L-glutamine + (9Z)-octadecenoate
